Organism: Homo sapiens

## Subunits
Disks large homolog 4 (DLG4, UniProt P78352). Interacts with the cytoplasmic tail of NMDA receptor subunits and shaker-type potassium channels. Required for synaptic plasticity associated with NMDA receptor signaling. Overexpression or depletion of DLG4 changes the ratio of excitatory to inhibitory synapses in hippocampal neurons. May reduce the amplitude of ASIC3 acid-evoked currents by retaining the channel intracellularly. May regulate the intracellular trafficking of ADR1B. Also regulates AMPA-type glutamate receptor (AMPAR) immobilization at postsynaptic density keeping the channels in an activated state in the presence of glutamate and preventing synaptic depression.
Tyrosine-protein kinase Fyn (FYN, UniProt P06241), EC 2.7.10.2. Implicated in the control of cell growth. Plays a role in the regulation of intracellular calcium levels, with isoform 2 showing the greater ability to mobilize cytoplasmic calcium in comparison to isoform 1. Required in brain development and mature brain function with important roles in the regulation of axon growth, axon guidance, and neurite extension. Blocks axon outgrowth and attraction induced by NTN1 by phosphorylating its receptor DDC
Glutamate [NMDA] receptor subunit epsilon-1 (GRIN2A, UniProt Q12879). NMDA receptor subtype of glutamate-gated ion channels possesses high calcium permeability and voltage-dependent sensitivity to magnesium. Activation requires binding of agonist to both types of subunits

Enzyme or complex: PSD95-FYN-NR2A complex